2-(3,4-dihydroxyphenyl)-3,5-dihydroxy-6-methoxy-4-oxo-4H-chromen-7-yl beta-D-glucopyranoside (cpd35742) in ModelSEED biochemistry

formula C22H21O13, charge -1, mass 493.4; SMILES COc1c(O[C@@H]2O[C@H](CO)[C@@H](O)[C@H](O)[C@H]2O)cc2oc(-c3ccc(O)c(O)c3)c(O)c(=O)c2c1[O-]; InChIKey AFCDXKGLUDDXCK-LMTLLXHESA-M

Synonyms: 2-(3,4-dihydroxyphenyl)-3,5-dihydroxy-6-methoxy-7-[(2S,3R,4S,5S,6R)-3,4,5-trihydroxy-6-(hydroxymethyl)oxan-2-yl]oxychromen-4-one; patulitrin

MetaCyc CPD-14909

Formed in:
- UDP-glucose + Patuletin <=> UDP + 2-(3,4-dihydroxyphenyl)-3,5-dihydroxy-6-methoxy-4-oxo-4H-chromen-7-yl beta-D-glucopyranoside (rxn42696)
- S-Adenosyl-L-methionine + quercetagetin 7-O-glucoside <=> S-Adenosyl-homocysteine + H+ + 2-(3,4-dihydroxyphenyl)-3,5-dihydroxy-6-methoxy-4-oxo-4H-chromen-7-yl beta-D-glucopyranoside (rxn48216)